UMP biosynthesis via salvage pathway in Escherichia coli (strain K12 / DH10B)

Class: Pyrimidine metabolism

Sub-pathway: UMP from uracil
Step 1 of 1: Uracil phosphoribosyltransferase, gene upp (ECDH10B_2664), UniProt B1XAX3, EC 2.4.2.9
  UMP + diphosphate = 5-phospho-alpha-D-ribose 1-diphosphate + uracil [RHEA:13017]
  Cofactors: Mg(2+)
  Regulation: Allosterically activated by GTP.
  Evidence for the pathway: by sequence model
